Cyclooxygenase-dependent arachidonic acid pathway in platelets
Variability in the Responsiveness to Low-Dose Aspirin: Pharmacological and Disease-Related Mechanisms. Bianca Rocca, et al. Thrombosis. 2012;2012:376721. PMC3263649, Figure 1

Cyclooxygenase-dependent arachidonic acid pathway in platelets. Thrombin, generated in vivo or ex vivo by several chemical or physical stimuli, activates its protease-activated receptors (PARs) increasing intraplatelet calcium, which triggers phospholipases (PL) A2-dependent cleavage of arachidonic acid (AA) from plasma membranes. AA is the enzymatic substrate of cyclooxygenase (COX)-1 and -2. COX-1-dependent AA path in platelets generates mainly TXA2 which amplifies platelet activation by binding to its platelet receptors (TPs). COX-2-dependent AA path in normal platelets is less prominent and generates mainly PGE2 which acts as a positive modulator of platelet response to other agonists by binding to its platelet receptors (EPs). TXA2 both in vivo or ex vivo is nonenzymatically hydrolized to TXB2, which is biologically inactive but stable, and can be measured in ex vivo assays or undergoes further hepatic enzymatic biotransformation in vivo.
